MNXR118952: reaction in the MetaNetX namespace

Reaction: diphosphate + (L-aspartyl)adenylate = L-aspartate + H(+) + ATP
Mass and charge balanced.
EC numbers: 2.7.7

The same reaction in each source database:
- MetaCyc RXN-14814: L-aspartate + ATP + H+ => (L-aspartyl)adenylate + diphosphate
- ModelSEED rxn48320: ATP + L-Aspartate = PPi + L-aspartol adenylate
